Acyl-coenzyme A synthetase ACSM2A, mitochondrial (ACSM2A, UniProt Q08AH3)

Organism: Homo sapiens
Cofactors: Magnesium
EC: 6.2.1.2

Reactions catalysed
Valproic acid + Adenosine triphosphate + Coenzyme A => Valproic acid CoA + Adenosine monophosphate + Pyrophosphate

Function
Has medium-chain fatty acid:CoA ligase activity with broad substrate specificity (in vitro). Acts on acids from C(4) to C(11) and on the corresponding 3-hydroxy- and 2,3- or 3,4-unsaturated acids (in vitro) (By similarity).